Pathway figure: Three pathways of the complement system
Paper: The Bacterial Swiss Army Knife: ExPEC Utilizes Multiple Resistance Mechanisms to Counteract Host Immune Responses. Eveline Weerdenburg, et al. Vaccines (Basel). 2026 Jan;14(1). PMC12846712, F1
Possible Homo sapiens genes, matched automatically to the figure's text: CP, C3, C2, C4A, C5, C6, C7, C4B

Caption: Overview of the three pathways of the complement system. All three pathways converge at forming a convertase enzyme that can convert complement component 3 (C3). In the first cascade-activating step of the classical pathway (CP) and the lectin pathway (LP), specific complement proteins either bind directly to the surface of pathogens or to pathogen-bound antibodies. The CP is primarily activated when C1 binds to bacterium-bound IgG or IgM [71]. In the LP, fluid-phase pattern-recognition molecules (PRMs) such as mannose-binding lectin (MBL) and ficolins recognize specific carbohydrate patterns on the pathogen’s surface. Both C1 and lectins recruit and convert C4 and C2, which results in the formation of a C3 convertase that converts C3 to C3a and functional C3b. The alternative pathway (AP) can be initiated by spontaneous hydrolysis of C3 into C3H2O, which similarly forms the soluble C3 convertase that generates C3b. The high density of C3b and association of molecules such as properdin allows the convertase enzyme to also convert the final complement component C5 into C5a and C5b; the latter forms the terminal membrane attack complex (MAC) with complement proteins C6–9
